Pathway figure: Schematic model
Paper: CC Chemokine 2 Promotes Ovarian Cancer Progression through the MEK/ERK/MAP3K19 Signaling Pathway. Wei Liu, et al. Int J Mol Sci. 2023 Jul;24(13). PMC10341728, F7
Automatic matches of the figure's words to Homo sapiens gene names (unchecked): CCL2, MAP2K2, MAP2K1, MAP2K7, MAPK3, MAPK1, MAP3K19

Caption: Schematic model. CCL2 promotes ovarian cancer progression through the MEK/ERK/MAPP3K19 signaling pathway
